Candidate Homo sapiens genes, from OCR of the figure and alias matching: FOXO3, TGFB1, IL1B

Caption: A FOXO3-driven pathway abrogates inflammatory responses in a transforming growth factor (TGF)-β1-dependent manner. Upon monocyte activation, FOXO3 is translocated out of the nucleus leading to the inactivation of its transcriptional programme. The re-instatement of this transcriptional programme is dependent upon transcription and de novo protein production, and leads, via a TGFβ1-dependent mechanism, to the abrogation of inflammatory responses by augmenting production of anti-inflammatory cytokines and suppressing that of pro-inflammatory cytokines. Minor allele carriage at rs12212067 (a SNP in FOXO3A) facilitates the earlier recovery of nuclear FOXO3 by increasing FOXO3A transcription during inflammatory responses and is associated with a milder course of Crohn's disease and rheumatoid arthritis but increased susceptibility to severe malaria.
Paper: Prognosis in autoimmune and infectious disease: new insights from genetics. James C Lee, et al. Clin Transl Immunology. 2014 May;3(5):e15. PMC4232069, F2
Pathway figure: A FOXO3-driven pathway abrogates inflammatory responses in a transforming growth factor (TGF)B1-dependent manner
